Text mining of the figure suggests these Homo sapiens genes: GRB2, GAB1, EGFR

Caption: Gab1, Grb2, Shc, and Shp2 adaptors mediate candidalysin-induced signaling events that trigger oral epithelial cytokine responses. C. albicans infections are initiated by increased fungal burden, associated hypha formation, and secretion of the pore-forming toxin candidalysin (Clys). When accumulated at high concentrations, Clys interacts with an epithelial cell membrane to form pore-like structures that result in membrane damage, alarmin release, and calcium influx. These events lead to activation of matrix metalloproteinases (MMPs) and the cleavage/release of epidermal growth factor receptor (EGFR) ligands. EGFR activation leads to the recruitment and activation of the Gab1, Grb2, Shc, Shp2, and c-Cbl adaptor proteins which in turn mediate MKP1/DUSP1 and c-Fos activation via the MAPK-ERK1/2 signaling pathway. Cumulatively, this leads to induction of GM-CSF and G-CSF, as well as IL-6, IL-1α, and IL-1β, which mediate the subsequent stages of the innate and adaptive immune responses. Figure created with Biorender.com
Paper: Receptor-kinase EGFR-MAPK adaptor proteins mediate the epithelial response to Candida albicans via the cytolytic peptide toxin, candidalysin. Nicole O. Ponde, et al. J Biol Chem. 2022 Oct;298(10):102419. PMC9530844, F7
Pathway figure: Receptor-kinase EGFR-MAPK adaptor proteins mediate the epithelial response to Candida albicans via the cytolytic peptide toxin, candidalysin
